Reaction: peptidoglycan N-acetylmuramate---N-acetyl-beta-D-glucosamine lyase
KEGG reaction R13248

Equation
G13347 <=> G13345 + G13346

Enzymes
- peptidoglycan lytic transglycosylase (EC 4.2.2.29)
